Type: chemical
Organism: Homo sapiens

Targets:
[this chemical] down-regulates JAK3 by chemical inhibition. Other

Regulator: tofacitinib citrate
Identifier: CHEBI:71197